Ccndbp1 (MGI:MGI:109595)
GO-CAM causal activity model. Organism: Mus musculus.

Other statements:
- Ccndbp1 (located in nucleus) [PMID 12437976]